EC 3.4.24.B28: ADAM15 (BRENDA)
Reaction: proteolysis of proteins
Class: Hydrolases > Acting on peptide bonds (peptidases) > Metalloendopeptidases
Synonyms: a disintegrin and metalloproteinase 15, ADAM15 endopeptidase, ADAM15 isoforms i1, ADAM15 isoforms i2, ADAM15 isoforms i3, ADAM15 isoforms i4, ADAM15 isoforms i5, ADAM15 isoforms i6

Protein:
- Homo sapiens, Rattus norvegicus [Kleino 2009, Ungerer 2010, Rybnikova 2012, Lorenzatti Hiles 2016]
- Adam15 (H0UVJ8); Cavia porcellus [Pasten 2014]
- ADAM15 (Q13444); Homo sapiens [Boehm 2013, Hou 2013a, Lee 2015, Hou 2013b, Lee 2012, Fried 2012, Duan 2013, Moss 2016, Babendreyer 2019, Dong 2015, Mattern 2019]

Natural substrates and products:
- in contrast other ADAM15 isoforms ADAM15i3 interacts preferentially with Hck and Lyn containing proteins; Homo sapiens [Kleino 2009]
- major histocompatibility complex class I polypeptide-related sequence B + H2O -> ? (ectodomain shedding); Homo sapiens [Duan 2013]
- nephrocystin + H2O -> ?; Homo sapiens [Hou 2013b]
- nephrocystin + H2O -> ? (strong co-precipitation of nephrocystin from cell lysates is specific to ADAM15 isoforms i4, i5, and i6); Homo sapiens [Kleino 2009]

Substrates and products:
- dabcyl-Ala-Pro-Arg-Trp-Ile-Gln-Asp-Lys(5FAM)-NH2 + H2O -> ? (FRET substrate); Homo sapiens [Moss 2016]
- dabcyl-Gly-Pro-Leu-Gly-Met-Arg-Gly-Lys(5FAM)-NH2 + H2O -> ? (FRET substrate); Homo sapiens [Moss 2016]
- dabcyl-HGDQMAQKSK(5FAM)-NH2 + H2O -> ?; Homo sapiens [Lorenzatti Hiles 2016]
- Dabcyl-Leu-Arg-Glu-Gln-Gln-Arg-Leu-Lys-Ser-Lys(5FAM)-NH2 + H2O -> ? (FRET substrate, based on a physiological CD23 cleavage site); Homo sapiens [Moss 2016]

Inhibitors (-):
- not inhibitory: TIMP1, TIMP3, marimastat, TAPI2; Homo sapiens [Moss 2016]
- 4-[[4-(2-butynyloxy)phenyl]sulfonyl]-N-hydroxy-2,2-dimethyl-(3S)-thiomorpholinecarboxamide (i.e. TMI-1, complete inhibition at 0.01 mM); Homo sapiens [Moss 2016]
- adamastat (sulfonamide inhibitor, binds to the active site of the ADAM15 metalloproteinase domain with a calculated binding energy of -9.0 kcal/mol.In the preferred binding mode, the biphenyl amino side chain of the inhibitor resides in the deep amphipathic S1' amino acid recognition pocket of the ADAM15 catalytic domain. Adamastat significantly inhibits the viability of UM-UC-9 and UM-UC-6 cells at 10 microM); Homo sapiens [Lorenzatti Hiles 2016]
- GI254023 (40% inhibition at 0.1 mM); Homo sapiens [Moss 2016]

KM:
- 0.0074 mM for dabcyl-Ala-Pro-Arg-Trp-Ile-Gln-Asp-Lys(5FAM)-NH2 (pH not specified in the publication, temperature not specified in the publication); Homo sapiens [Moss 2016]
- 0.019 mM for dabcyl-Gly-Pro-Leu-Gly-Met-Arg-Gly-Lys(5FAM)-NH2 (pH not specified in the publication, temperature not specified in the publication); Homo sapiens [Moss 2016]
- 0.029 mM for Dabcyl-Leu-Arg-Glu-Gln-Gln-Arg-Leu-Lys-Ser-Lys(5FAM)-NH2 (pH not specified in the publication, temperature not specified in the publication); Homo sapiens [Moss 2016]

kcat:
- 0.032 s-1 for dabcyl-Ala-Pro-Arg-Trp-Ile-Gln-Asp-Lys(5FAM)-NH2 (pH not specified in the publication, temperature not specified in the publication); Homo sapiens [Moss 2016]
- 0.11 s-1 for dabcyl-Gly-Pro-Leu-Gly-Met-Arg-Gly-Lys(5FAM)-NH2 (pH not specified in the publication, temperature not specified in the publication); Homo sapiens [Moss 2016]
- 0.15 s-1 for Dabcyl-Leu-Arg-Glu-Gln-Gln-Arg-Leu-Lys-Ser-Lys(5FAM)-NH2 (pH not specified in the publication, temperature not specified in the publication); Homo sapiens [Moss 2016]

kcat/KM:
- 4300 mM-1 s-1 for dabcyl-Ala-Pro-Arg-Trp-Ile-Gln-Asp-Lys(5FAM)-NH2 (pH not specified in the publication, temperature not specified in the publication); Homo sapiens [Moss 2016]
- 5200 mM-1 s-1 for Dabcyl-Leu-Arg-Glu-Gln-Gln-Arg-Leu-Lys-Ser-Lys(5FAM)-NH2 (pH not specified in the publication, temperature not specified in the publication); Homo sapiens [Moss 2016]
- 5800 mM-1 s-1 for dabcyl-Gly-Pro-Leu-Gly-Met-Arg-Gly-Lys(5FAM)-NH2 (pH not specified in the publication, temperature not specified in the publication); Homo sapiens [Moss 2016]

Function:
- malfunction (rheumatoid arthritis synovial fibroblasts display significantly higher caspase 3/7 activity upon camptothecin and FasL exposure when ADAM15 is down-regulated by specific small interfering RNAs. There is also a marked reduction of apoptosis upon knockdown of ADAM15 protein expression); Homo sapiens [Boehm 2013]
- physiological function (ADAM15 and acrogranin are present on and associated with the surface of guinea pig spermatozoa and play a role during sperm-egg binding); Cavia porcellus [Pasten 2014]
- physiological function (ADAM15 is involved in major histocompatibility complex class I polypeptide-related sequence B shedding of PANC-1 cells); Homo sapiens [Duan 2013]
- physiological function (ADAM15 mRNA is up to 4fold upregulated when endothelial cells are exposed to physiologic shear stress. This induction is associated with increased presence of ADAM15 protein in the cell lysates and on the surface. Induction of endothelial KLF2 by simvastatin treatment is associated with ADAM15 upregulation. KLF2 overexpression promotes ADAM15 expression under static conditions whereas KLF2 siRNA knockdown prevents ADAM15 induction by shear stress); Homo sapiens [Babendreyer 2019]
- physiological function (ADAM15-rich exosomes have tumor suppressive functions. ADAM15-rich exosomes effectively inhibit vitronectin-induced cancer cell migration and activation of the MEK/extracellular regulated kinase signaling pathway); Homo sapiens [Lee 2015]
- physiological function (alternative mRNA splicing generates several ADAM15 isoforms containing different combinations of putative Src homology-3 (SH3) domain binding sites in their cytosolic tails. Alternative use of ADAM15 exons profoundly influences selection of SH3-containing cellular partner proteins, including the avid interactions with nephrocystin and sorting nexin-33); Homo sapiens [Kleino 2009]
- physiological function (apoptosis induction provokes direct ADAM15 binding to focal adhesion kinase and an associated enhanced phosphorylation of the FAK-Src complex); Homo sapiens [Fried 2012]
- physiological function (exosomes rich in ADAM15 display enhanced binding affinity for integrin alpha/beta3 in an Arg-Gly-Asp-dependent manner and suppress vitronectin- and fibronectin-induced cell adhesion, growth, and migration, as well as in vivo tumor growth. Exosomal ADAM15 is released from human macrophages, and macrophage-derived ADAM15 exosomes have tumor inhibitory effects); Homo sapiens [Lee 2012]
- physiological function (expression of ADAM15 natural isoforms in MDA-MB-231 cells leads to cell clustering to varying degree, without changes in epithelial mesenchymal transition markers vimentin, slug and E-cadherin. Expression leads to ADAM15 isoform specific, catalytic function dependent upregulation of claudin-1. The expression of ADAM15A, and to a lesser degree of C and E isoforms leads to an increase in claudin-1 expression in MDA-MB-231 cells, while ADAM15B has no effect. In MCF-7 cells, ADAM15E is the principal variant inducing claudin-1 expression. The PI3K/Akt/mTOR pathway is involved in regulating claudin-1 expression downstream of ADAM15. ADAM15 co-localizes with claudin-1 and ZO1 at cell-cell junctions); Homo sapiens [Mattern 2019]
- physiological function (overexpression of ADAM15 in melanoma cells reduces the migration, invasion and the anchorage dependent and independent cell growth of melanoma cells. The downregulation of ADAM15 plays an important role in melanoma progression. ADAM15 act as a tumorsuppressor in melanoma); Homo sapiens [Ungerer 2010]
- physiological function (shRNA-mediated knockdown of ADAM15 attenuates cell migration and invasion. ADAM15 upregulates MMP9 expression in lung cancer cells via activation of the MEK-ERK pathway. ADAM15 proteolytically cleaves and activates pro-MMP9 in vitro and interacts with MMP9 in vivo. Overexpression of ADAM15 in A-549 cells promotes cell invasion, while knocking down MMP9 attenuates cell invasive ability); Homo sapiens [Dong 2015]
- physiological function (the enzyme contributes to apoptosis resistance in rheumatoid arthritis synovial fibroblasts by activating the Src/focal adhesion kinase pathway upon FasL exposure); Homo sapiens [Boehm 2013]
- physiological function (the recombinant human disintegrin domain of ADAM15 (1 pM) inhibits the growth and metastasis of Bel-7402 cell xenografts in zebrafish and a lower concentration (0.1 pM) induces severe apoptosis in the somatic cells of zebrafish); Homo sapiens [Hou 2013a]

Expression:
- down-regulated (ADAM15 expression is down-regulated in melanoma metastasis compared to primary melanoma. Interferon-gamma and tumor growth factor-beta1 down-regulate ADAM15 protein levels in melanoma cells); Homo sapiens [Ungerer 2010]
- up-regulated (ADAM15 mRNA is up to 4fold upregulated when endothelial cells are exposed to physiologic shear stress); Homo sapiens [Babendreyer 2019]
- up-regulated (enzyme expression is increased in pancreatic cancer cells compared to normal pancreatic tissue); Homo sapiens [Duan 2013]
- up-regulated (severe hypoxia persistently up-regulates ADAM15 mRNA and protein levels in hippocampus and neocortex but not in thalamus or hypothalamus); Rattus norvegicus [Rybnikova 2012]
- up-regulated (the enzyme is up-regulated in the rheumatoid arthritis synovial membrane); Homo sapiens [Boehm 2013]

Localisation:
- acrosome; Cavia porcellus [Pasten 2014]
- cell surface; Cavia porcellus [Pasten 2014]
- cytoplasm; Homo sapiens [Duan 2013]
- exosome; Homo sapiens [Lee 2012]
- extracellular; Homo sapiens [Lee 2015, Lee 2012]
- flagellum; Cavia porcellus [Pasten 2014]
- membrane; Homo sapiens [Fried 2012, Duan 2013]
- membrane (transmembrane protein); Homo sapiens [Hou 2013a]
- plasma membrane; Homo sapiens [Lee 2012]

Source tissue:
- BEL-7402 cell; Homo sapiens [Hou 2013a]
- bladder; Homo sapiens [Lorenzatti Hiles 2016]
- brain; Rattus norvegicus [Rybnikova 2012]
- carcinoma cell; Homo sapiens [Lorenzatti Hiles 2016]
- hippocampus; Rattus norvegicus [Rybnikova 2012]
- HPMEC cell; Homo sapiens [Babendreyer 2019]
- hypothalamus; Rattus norvegicus [Rybnikova 2012]
- lung; Homo sapiens [Dong 2015]
- lung cancer cell; Homo sapiens [Dong 2015]
- macrophage; Homo sapiens [Lee 2012]
- MCF-7 cell; Homo sapiens [Mattern 2019]
- MDA-MB-231 cell; Homo sapiens [Mattern 2019]
- MDAH-2774 cell; Homo sapiens [Lee 2015]
- melanoma cell (melanocytes and endothelial cells of benign nevi and melanoma tissue); Homo sapiens [Ungerer 2010]
- MeWo cell; Homo sapiens [Ungerer 2010]
- neocortex; Rattus norvegicus [Rybnikova 2012]
- NW-1539 cell; Homo sapiens [Ungerer 2010]
- PANC-1 cell; Homo sapiens [Duan 2013]
- pancreas; Homo sapiens [Duan 2013]
- pancreatic cancer cell; Homo sapiens [Duan 2013]
- SK-MEL-5 cell; Homo sapiens [Ungerer 2010]
- spermatozoon; Cavia porcellus [Pasten 2014]
- synovial fibroblast; Homo sapiens [Boehm 2013]
- synovial membrane; Homo sapiens [Boehm 2013]
- T/C-28a4 cell; Homo sapiens [Fried 2012]
- thalamus; Rattus norvegicus [Rybnikova 2012]
- THP-1 cell; Homo sapiens [Lee 2012]

Post-translational modification:
- proteolytic modification (recombinant enzyme is activated both via thermolysin- and auto-activation. There is no detectable ADAM15 activity in the absence of activation); Homo sapiens [Moss 2016]

Subunits:
- x * 110000, precursor, SDS-PAGE; Cavia porcellus [Pasten 2014]
- x * 45000, mature enzyme, SDS-PAGE; Cavia porcellus [Pasten 2014]
- x * 75000, SDS-PAGE; Homo sapiens [Lee 2015]
- x * 75000, disintegrin domain of ADAM15 fused to human serum albumin, SDS-PAGE; Homo sapiens [Hou 2013b]
- x * about 100000, SDS-PAGE; Homo sapiens [Ungerer 2010]

Molecular weight:
- 110000 Da (x * 110000, precursor, SDS-PAGE); Cavia porcellus [Pasten 2014]
- 45000 Da (x * 45000, mature enzyme, SDS-PAGE); Cavia porcellus [Pasten 2014]
- 75000 Da (x * 75000, SDS-PAGE); Homo sapiens [Lee 2015]
- 75000 Da (x * 75000, disintegrin domain of ADAM15 fused to human serum albumin, SDS-PAGE); Homo sapiens [Hou 2013b]

Cloning:
- expressed as a GST-fusion protein in Escherichia coli; Homo sapiens [Kleino 2009]
- expression in HEK-293 cell or CHO cell; Homo sapiens [Moss 2016]
- the disintegrin domain of ADAM15 fused to human serum albumin is expressed in Pichia pastoris strain GS115; Homo sapiens [Hou 2013b]

Purification:
- Blue Sepharose column chromatography, nickel chelate column chromatography, and DEAE anion exchange chromatography; Homo sapiens [Hou 2013b]

Application:
- medicine (ADAM15 ranks in the top 5% of amplified genes and its mRNA is significantly overexpressed in invasive and metastatic bladder cancer compared to noninvasive disease. In metastatic samples, increased ADAM15 immunoreactivity is associated with increasing cancer stage and exhibits significantly stronger staining. The knockdown of ADAM15 mRNA expression significantly inhibits bladder tumor cell migration and reduces the invasive capacity of bladder tumor cells through MatrigelTM and monolayers of vascular endothelium. The knockdown of ADAM15 in a human xenograft model of bladder cancer inhibits tumor growth by 45% compared to controls); Homo sapiens [Lorenzatti Hiles 2016]
- medicine (high expression of ADAM15 is associated with decreased overall survival and disease-free survival in non-small cell lung cancer (NSCLC) patients. shRNA-mediated knockdown of ADAM15 attenuates cell migration and invasion. ADAM15 upregulates MMP9 expression in lung cancer cells via activation of the MEK-ERK pathway. ADAM15 proteolytically cleaves and activates pro-MMP9 in vitro and interacts with MMP9 in vivo. Overexpression of ADAM15 in A-549 cells promotes cell invasion, while knocking down MMP9 attenuates cell invasive ability); Homo sapiens [Dong 2015]

Names used:
- a disintegrin and metalloproteinase 15; Homo sapiens [Hou 2013a, Lee 2015, Hou 2013b]
- ADAM15 endopeptidase (recommended name); Homo sapiens [Kleino 2009]
- ADAM15 isoforms i1 (different isoforms exist due to alternative mRNA splicing. Isoform i1 does not contain clusters of proline residues); Homo sapiens [Kleino 2009]
- ADAM15 isoforms i2 (different isoforms exist due to alternative mRNA splicing); Homo sapiens [Kleino 2009]
- ADAM15 isoforms i3 (different isoforms exist due to alternative mRNA splicing. Isoform i3 contains a single unique proline cluster not found in other ADAM15 isoforms); Homo sapiens [Kleino 2009]
- ADAM15 isoforms i4 (different isoforms exist due to alternative mRNA splicing); Homo sapiens [Kleino 2009]
- ADAM15 isoforms i5 (different isoforms exist due to alternative mRNA splicing); Homo sapiens [Kleino 2009]
- ADAM15 isoforms i6 (different isoforms exist due to alternative mRNA splicing); Homo sapiens [Kleino 2009]

References:
[Kleino 2009] Kleino, I.; Ortiz, R.M.; Yritys, M.; Huovila, A.P.; Saksela, K. Alternative splicing of ADAM15 regulates its interactions with cellular SH3 proteins (2009), J. Cell. Biochem., 108, 877-885.
[Ungerer 2010] Ungerer, C.; Doberstein, K.; Buerger, C.; Hardt, K.; Boehncke, W.H.; Boehm, B.; Pfeilschifter, J.; Dummer, R.; Mihic-Probst, D.; Gutwein, P. ADAM15 expression is downregulated in melanoma metastasis compared to primary melanoma (2010), Biochem. Biophys. Res. Commun., 401, 363-369.
[Rybnikova 2012] Rybnikova, E.; Gluschenko, T.; Galeeva, A.; Tulkova, E.; Nalivaeva, N.N.; Makova, N.Z.; Turner, A.J.; Samoilov, M. Differential expression of ADAM15 and ADAM17 metalloproteases in the rat brain after severe hypobaric hypoxia and hypoxic preconditioning (2012), Neurosci. Res., 72, 364-373.
[Boehm 2013] Boehm, B.B.; Freund, I.; Krause, K.; Kinne, R.W.; Burkhardt, H. ADAM15 adds to apoptosis resistance of synovial fibroblasts by modulating focal adhesion kinase signaling (2013), Arthritis Rheumatol., 65, 2826-2834.
[Hou 2013a] Hou, Y.; Chu, M.; Du, F.F.; Lei, J.Y.; Chen, Y.; Zhu, R.Y.; Gong, X.H.; Ma, X.; Jin, J. Recombinant disintegrin domain of ADAM15 inhibits the proliferation and migration of Bel-7402 cells (2013), Biochem. Biophys. Res. Commun., 435, 640-645.
[Lee 2015] Lee, H.D.; Kim, Y.H.; Koo, B.H.; Kim, D.S. The ADAM15 ectodomain is shed from secretory exosomes (2015), BMB Rep., 48, 277-282.
[Hou 2013b] Hou, Y.; Chu, M.; Du, F.; Dai, H.; Chen, Y.; Jin, J. Expression and activity of human serum albumin recombinant human disintegrin domain of ADAM15 fusion protein (2013), Chin. J. Biol., 26, 1551-1555.
[Lee 2012] Lee, H.D.; Koo, B.H.; Kim, Y.H.; Jeon, O.H.; Kim, D.S. Exosome release of ADAM15 and the functional implications of human macrophage-derived ADAM15 exosomes (2012), FASEB J., 26, 3084-3095.
[Fried 2012] Fried, D.; Boehm, B.B.; Krause, K.; Burkhardt, H. ADAM15 protein amplifies focal adhesion kinase phosphorylation under genotoxic stress conditions (2012), J. Biol. Chem., 287, 21214-21223.
[Duan 2013] Duan, X.; Mao, X.; Sun, W. ADAM15 is involved in MICB shedding and mediates the effects of gemcitabine on MICB shedding in PANC-1 pancreatic cancer cells (2013), Mol. Med. Rep., 7, 991-997.
[Pasten 2014] Pasten, K.; Bastian, Y.; Roa-Espitia, A.L.; Maldonado-Garcia, D.; Mendoza-Hernandez, G.; Ortiz-Garcia, C.I.; Mujica, A.; Hernandez-Gonzalez, E.O. ADAM15 participates in fertilization through a physical interaction with acrogranin (2014), Reproduction, 148, 623-634.
[Moss 2016] Moss, M.L.; Miller, M.A.; Vujanovic, N.; Yoneyama, T.; Rasmussen, F.H. Fluorescent substrates for ADAM15 useful for assaying and high throughput screening (2016), Anal. Biochem., 514, 42-47 .
[Babendreyer 2019] Babendreyer, A.; Molls, L.; Simons, I.M.; Dreymueller, D.; Biller, K.; Jahr, H.; Denecke, B.; Boon, R.A.; Bette, S.; Schnakenberg, U.; Ludwig, A. The metalloproteinase ADAM15 is upregulated by shear stress and promotes survival of endothelial cells (2019), J. Mol. Cell. Cardiol., 134, 51-61 .
[Dong 2015] Dong, D.D.; Zhou, H.; Li, G. ADAM15 targets MMP9 activity to promote lung cancer cell invasion (2015), Oncol. Rep., 34, 2451-2460 .
[Lorenzatti Hiles 2016] Lorenzatti Hiles, G.; Bucheit, A.; Rubin, J.R.; Hayward, A.; Cates, A.L.; Day, K.C.; El-Sawy, L.; Kunju, L.P.; Daignault, S.; Lee, C.T.; Liebert, M.; Hussain, M.; Day, M.L. ADAM15 Is functionally associated with the metastatic progression of human bladder cancer (2016), PLoS ONE, 11, e0150138 .
[Mattern 2019] Mattern, J.; Roghi, C.; Hurtz, M.; Knaeuper, V.; Edwards, D.; Poghosyan, Z. ADAM15 mediates upregulation of claudin-1 expression in breast cancer cells (2019), Sci. Rep., 9, 12540 .